Organism: Prochlorococcus marinus (strain MIT 9301)

Sub-pathway: L-valine from pyruvate
Step 2 of 4: Ketol-acid reductoisomerase (NADP(+)), gene ilvC (P9301_15011), UniProt A3PEE9, EC 1.1.1.86
  (2R)-2,3-dihydroxy-3-methylbutanoate + NADP(+) = (2S)-2-acetolactate + NADPH + H(+) [RHEA:22068]
  (2R,3R)-2,3-dihydroxy-3-methylpentanoate + NADP(+) = (S)-2-ethyl-2-hydroxy-3-oxobutanoate + NADPH + H(+) [RHEA:13493]
  Cofactors: Mg(2+)
  Function: Involved in the biosynthesis of branched-chain amino acids (BCAA). Catalyzes an alkyl-migration followed by a ketol-acid reduction of (S)-2-acetolactate (S2AL) to yield (R)-2,3-dihydroxy-isovalerate. In the isomerase reaction, S2AL is rearranged via a Mg-dependent methyl migration to produce 3-hydroxy-3-methyl-2-ketobutyrate (HMKB). In the reductase reaction, this 2-ketoacid undergoes a metal-dependent reduction by NADPH to yield (R)-2,3-dihydroxy-isovalerate.
  Evidence for the pathway: by sequence model
Step 3 of 4: Dihydroxy-acid dehydratase, gene ilvD (P9301_08341), UniProt A3PCI2, EC 4.2.1.9
  (2R)-2,3-dihydroxy-3-methylbutanoate => 3-methyl-2-oxobutanoate + H2O [RHEA:24809]
  (2R,3R)-2,3-dihydroxy-3-methylpentanoate => (S)-3-methyl-2-oxopentanoate + H2O [RHEA:27694]
  Cofactors: [2Fe-2S] cluster, Mg(2+)
  Evidence for the pathway: by sequence model

Pathway: L-valine biosynthesis (amino-acid biosynthesis) in Prochlorococcus marinus (strain MIT 9301).
